N(6)-(dimethylallyl)adenosine 5'-triphosphate + NADPH + O2 + H(+) = 9-ribosyl-trans-zeatin 5'-triphosphate + NADP(+) + H2O
Rhea reaction RHEA:47820

Participants:
- N(6)-(dimethylallyl)adenosine 5'-triphosphate [N6-(dimethylallyl)adenosine 5'-triphosphate(4−)]: CHEBI:73532; formula C15H20N5O13P3, charge -4; SMILES CC(C)=CCNc1ncnc2c1ncn2[C@@H]1O[C@H](COP(=O)([O-])OP(=O)([O-])OP(=O)([O-])[O-])[C@@H](O)[C@H]1O
- NADPH [NADPH(4−)]: CHEBI:57783; formula C21H26N7O17P3, charge -4; SMILES NC(=O)C1=CN([C@@H]2O[C@H](COP(=O)([O-])OP(=O)([O-])OC[C@H]3O[C@@H](n4cnc5c(N)ncnc54)[C@H](OP(=O)([O-])[O-])[C@@H]3O)[C@@H](O)[C@H]2O)C=CC1
- O2 [dioxygen]: CHEBI:15379; formula O2, charge 0; SMILES O=O
- H(+) [hydron]: CHEBI:15378; formula H, charge 1; SMILES [H+]
- 9-ribosyl-trans-zeatin 5'-triphosphate [9-ribosyl-trans-zeatin 5'-triphosphate(4−)]: CHEBI:87953; formula C15H20N5O14P3, charge -4; SMILES C/C(=C\CNc1ncnc2c1ncn2[C@@H]1O[C@H](COP(=O)([O-])OP(=O)([O-])OP(=O)([O-])[O-])[C@@H](O)[C@H]1O)CO
- NADP(+) [NADP(3−)]: CHEBI:58349; formula C21H25N7O17P3, charge -3; SMILES NC(=O)c1ccc[n+]([C@@H]2O[C@H](COP(=O)([O-])OP(=O)([O-])OC[C@H]3O[C@@H](n4cnc5c(N)ncnc54)[C@H](OP(=O)([O-])[O-])[C@@H]3O)[C@@H](O)[C@H]2O)c1
- H2O [water]: CHEBI:15377; formula H2O, charge 0; SMILES O
Reaction SMILES (left to right): CC(C)=CCNC1=NC=NC2=C1N=CN2[C@@H]1O[C@H](COP(=O)([O-])OP(=O)([O-])OP(=O)([O-])[O-])[C@@H](O)[C@H]1O.NC(=O)C1=CN([C@@H]2O[C@H](COP(=O)([O-])OP(=O)([O-])OC[C@H]3O[C@@H](N4C=NC5=C4N=CN=C5N)[C@H](OP(=O)([O-])[O-])[C@@H]3O)[C@@H](O)[C@H]2O)C=CC1.O=O.[H+]>>C/C(=C\CNC1=C2N=CN([C@@H]3O[C@H](COP(=O)([O-])OP(=O)([O-])OP(=O)([O-])[O-])[C@@H](O)[C@H]3O)C2=NC=N1)CO.NC(=O)C1=CC=C[N+]([C@@H]2O[C@H](COP(=O)([O-])OP(=O)([O-])OC[C@H]3O[C@@H](N4C=NC5=C4N=CN=C5N)[C@H](OP(=O)([O-])[O-])[C@@H]3O)[C@@H](O)[C@H]2O)=C1.[H]O[H]
Status: approved, chemically balanced.
Cross-references: MetaCyc RXN-4304

Enzymes curated in Swiss-Prot (2 proteins, 1 organisms):
- Arabidopsis thaliana (Mouse-ear cress): CYP735A1, Cytokinin hydroxylase (Q9FF18); CYP735A2, Cytokinin hydroxylase (Q9ZW95)

Literature: PMID:15280363
